MNXR160921: Phospholipase A2 (16:0/20:4(5Z,8Z,11Z,14Z)) (phosphatidylcholine)

Reaction: 1-16:0-2-lysophosphatidylcholine + (5Z,8Z,11Z,14Z)-eicosatetraenoate = Phosphatidylcholine(16:0/20:4(5Z,8Z,11Z,14Z)) + H2O
Not balanced or not checked.
Compounds:
- 1-16:0-2-lysophosphatidylcholine (MNXM1091649; biggM:1agpc160)
- (5Z,8Z,11Z,14Z)-eicosatetraenoate (MNXM1107770; chebi:32395), C20H31O2, charge -1, SMILES CCCCC/C=C\C/C=C\C/C=C\C/C=C\CCCC(=O)[O-]
- Phosphatidylcholine(16:0/20:4(5Z,8Z,11Z,14Z)) (MNXM1093728; biggM:pc160204n6)
- H2O (WATER; mnx:WATER), H2O, charge 0, SMILES [H]O[H]

The same reaction in each source database:
- BiGG PLA2PC_PALM_ARA_c (Phospholipase A2 (16:0/20:4(5Z,8Z,11Z,14Z)) (phosphatidylcholine)): H+ + Arachidonic acid + 1-16:0-2-lysophosphatidylcholine = H2O H2O + Phosphatidylcholine(16:0/20:4(5Z,8Z,11Z,14Z))
